Curated chemical-gene interactions, Comparative Toxicogenomics Database
Organism: Homo sapiens

The compound results in increased methylation of gene:
- ACOT9, AIRE, BMP10, CCNA1, CCNB1IP1, CD163L1, CEP85, CHD3, COX17, CSNK1A1P1, DNAAF2, GJA9-MYCBP, H2BC6, HSD17B11, JCHAIN, KCNF1, KIF7, LHFPL3, LRRC74A, MFN1, MIR128-1, MIR583, MRPS18A, MYT1, NCOR1P1, NFXL1, NMBR, NUF2, OR10Z1, PCDHA10, PCDHA9, PDE4A, PEX2, PHACTR1, PIK3C2A, PLPPR5, PRH1-PRR4, PRKACB, REG1A, RPA4, SLK, SNCA, SPINK4, STPG4, TDRKH, THUMPD3, TRIM27, TTTY5, UBXN4, UGT2B10, WDR75, ZFHX2, ZNF525 (PMID 30002397)

The compound results in increased expression of mRNA:
- ADGRE2, CEMIP, CYP1A1, SBSN (PMID 25014914)

The compound results in decreased expression of mRNA:
- B3GALT4, CA9, SLC39A5 (PMID 25014914)

The compound results in decreased methylation of gene:
- C9orf57 (PMID 30002397)

Interactions in context:
- AKR1B1 protein affects the reduction of the compound (PMID 11306073)
- AKR1B1 protein results in increased reduction of the compound (PMID 9890881)

Effects on cell and tissue processes:
- the compound results in decreased cell growth, in A549 Cells (PMID 30002397)

Compound: heptanal (MeSH C046204)
